# 4-hydroxy-tetrahydrodipicolinate synthase (Dihydrodipicolinate synthase, dapA, UniProt P0A6L2)

Organism: Escherichia coli K-12
EC: 4.3.3.7
Copies in the complex: 4

## Function
Involved in catalytic activity. L-aspartate 4-semialdehyde + pyruvate = dihydrodipicolinate + 2 H(2)O.

## Reactions catalysed
L-aspartic 4-semialdehyde + Pyruvic acid => Hydrogen Ion + Water + (2S,4S)-4-hydroxy-2,3,4,5-tetrahydrodipicolinate

## Regulation
L-Lysine inhibits (-) 4-hydroxy-tetrahydrodipicolinate synthase